Reaction: H2O + Cyanuric acid <-> 1-Carboxybiuret (SABIO-RK)

Acidovorax citrulli: cyanuric acid amidohydrolase (EC 3.5.2.15), trzD (P0A3V5). Source: Gene sequence and properties of an s-triazine ring-cleavage enzyme from Pseudomonas sp. strain NRRLB-12227 (PMID 10427042).
  - H2O + Cyanuric acid => 1-Carboxybiuret; inhibited by Barbiturate; rate law Competitive inhibition; recombinant; 30 °C; concentration(Cyanuric acid) 1.5e-05 to 0.00015 M, concentration(Barbiturate) 0 to 5e-06 M, Ki(Barbiturate) 1e-07 M
  - Cyanuric acid + H2O => 1-Carboxybiuret; rate law Michaelis-Menten; recombinant; 30 °C; kcat 250 s^-1, Km(Cyanuric acid) 5e-05 M, concentration(Cyanuric acid) 1.5e-05 to 0.00015 M
Acidovorax citrulli: cyanuric acid amidohydrolase (EC 3.5.2.15), trzD (P0A3V5). Source: Defining sequence space and reaction products within the cyanuric acid hydrolase (AtzD)/barbiturase protein family (PMID 22730121).
  - H2O + Cyanuric acid => 1-Carboxybiuret; recombinant; 22 °C; concentration(Cyanuric acid) 1e-05 to 0.00011 M, kcat/Km(Cyanuric acid) 2.5e+05 ± 4e+04 M^-1 s^-1, kcat 14.2 ± 0.4 s^-1, Km(Cyanuric acid) 5.8e-05 ± 7e-06 M
Acidovorax citrulli: cyanuric acid amidohydrolase (EC 3.5.2.15), trzD (P0A3V5). Source: High- Resolution X-Ray Structures of Two Functionally Distinct Members of the Cyclic Amide Hydrolase Family of Toblerone Fold Enzymes (PMID 28235873).
  - H2O + Cyanuric acid => 1-Carboxybiuret
  values for wildtype N-terminal His6-tag and thrombin cleavage site, 28.0 °C: kcat/Km(Cyanuric acid) 5.9e+05 M^-1 s^-1
Azorhizobium caulinodans: cyanuric acid amidohydrolase (EC 3.5.2.15), AZC_3892 (A8IKD2). Source: Defining sequence space and reaction products within the cyanuric acid hydrolase (AtzD)/barbiturase protein family (PMID 22730121).
  - H2O + Cyanuric acid => 1-Carboxybiuret; recombinant; 22 °C; concentration(Cyanuric acid) 1e-05 to 0.00011 M, kcat/Km(Cyanuric acid) 1.3e+05 ± 6e+04 M^-1 s^-1, Km(Cyanuric acid) 0.00037 ± 9e-05 M, kcat 50 ± 9 s^-1
Bradyrhizobium diazoefficiens: cyanuric acid amidohydrolase (EC 3.5.2.15), blr7281 (Q89E06). Source: Defining sequence space and reaction products within the cyanuric acid hydrolase (AtzD)/barbiturase protein family (PMID 22730121).
  - Cyanuric acid + H2O => 1-Carboxybiuret; recombinant; 22 °C; kcat/Km(Cyanuric acid) 1.9e+05 ± 5e+04 M^-1 s^-1, concentration(Cyanuric acid) 1e-05 to 0.00011 M, kcat 9.3 ± 0.7 s^-1, Km(Cyanuric acid) 5e-05 ± 1e-05 M
Bradyrhizobium sp.: cyanuric acid amidohydrolase (EC 3.5.2.15), BRAO375_2640015 (H0SH23). Source: High- Resolution X-Ray Structures of Two Functionally Distinct Members of the Cyclic Amide Hydrolase Family of Toblerone Fold Enzymes (PMID 28235873).
  - H2O + Cyanuric acid => 1-Carboxybiuret
  values for wildtype N-terminal His6-tag and thrombin cleavage site, 28.0 °C: kcat/Km(Cyanuric acid) 4e+04 M^-1 s^-1
Methylobacterium sp.: cyanuric acid amidohydrolase (EC 3.5.2.15), M446_3816 (B0UET5). Source: Defining sequence space and reaction products within the cyanuric acid hydrolase (AtzD)/barbiturase protein family (PMID 22730121).
  - Cyanuric acid + H2O => 1-Carboxybiuret; recombinant; 22 °C; kcat/Km(Cyanuric acid) 2.5e+05 ± 9e+04 M^-1 s^-1, Km(Cyanuric acid) 6.9e-05 ± 1.6e-05 M, concentration(Cyanuric acid) 1e-05 to 0.00011 M, kcat 17 ± 2 s^-1
Moorella thermoacetica: cyanuric acid amidohydrolase (EC 3.5.2.15), Moth_2120 (Q2RGM7). Source: Thermostable cyanuric acid hydrolase from Moorella thermoacetica ATCC 39073 (PMID 19767460).
  - Cyanuric acid + H2O => 1-Carboxybiuret; rate law Michaelis-Menten; recombinant; 30 °C; kcat 10.6 s^-1, concentration(Cyanuric acid) 1e-05 to 0.00011 M, kcat/Km(Cyanuric acid) 1e+05 M^-1 s^-1, Km(Cyanuric acid) 0.00011 M
Moorella thermoacetica: cyanuric acid amidohydrolase (EC 3.5.2.15), Moth_2120 (Q2RGM7). Source: High- Resolution X-Ray Structures of Two Functionally Distinct Members of the Cyclic Amide Hydrolase Family of Toblerone Fold Enzymes (PMID 28235873).
  - Cyanuric acid + H2O => 1-Carboxybiuret; recombinant; 28 °C; kcat/Km(Cyanuric acid) 3.3e+04 M^-1 s^-1, Km(Cyanuric acid) 0.000159 M
Nocardioides sp.: cyanuric acid amidohydrolase (EC 3.5.2.15), Noca_1505 (A1SGT4). Source: High- Resolution X-Ray Structures of Two Functionally Distinct Members of the Cyclic Amide Hydrolase Family of Toblerone Fold Enzymes (PMID 28235873).
  - Cyanuric acid + H2O => 1-Carboxybiuret
  values for wildtype N-terminal His6-tag and thrombin cleavage site, 28.0 °C: kcat/Km(Cyanuric acid) 1100 M^-1 s^-1
Pseudomonas pseudoalcaligenes: cyanuric acid amidohydrolase (EC 3.5.2.15), BN5_3198 (W6RJ11). Source: High- Resolution X-Ray Structures of Two Functionally Distinct Members of the Cyclic Amide Hydrolase Family of Toblerone Fold Enzymes (PMID 28235873).
  - H2O + Cyanuric acid => 1-Carboxybiuret; recombinant; 28 °C; Km(Cyanuric acid) 7.9e-05 M, kcat/Km(Cyanuric acid) 2.8e+04 M^-1 s^-1
Pseudomonas sp.: cyanuric acid amidohydrolase (EC 3.5.2.15), atzD (P58329). Source: Defining sequence space and reaction products within the cyanuric acid hydrolase (AtzD)/barbiturase protein family (PMID 22730121).
  - Cyanuric acid + H2O => 1-Carboxybiuret; recombinant; 22 °C; concentration(Cyanuric acid) 1e-05 to 0.00011 M, kcat 73 ± 6 s^-1, kcat/Km(Cyanuric acid) 3.2e+06 ± 1.2e+06 M^-1 s^-1, Km(Cyanuric acid) 2.3e-05 ± 7e-06 M
Pseudomonas sp.: cyanuric acid amidohydrolase (EC 3.5.2.15), atzD (P58329). Source: An unexpected vestigial protein complex reveals the evolutionary origins of an s-triazine catabolic enzyme (PMID 29523689).
  - H2O + Cyanuric acid => 1-Carboxybiuret; rate law Michaelis-Menten; recombinant; concentration(Cyanuric acid) 0 to 0.0006 M, kcat/Km(Cyanuric acid) 4.8e+04 M^-1 s^-1, concentration(unknown compound) 4.1e-08 M, Km(Cyanuric acid) 0.00035 ± 4.2e-05 M, kcat 17 ± 1.7 s^-1
Pseudonocardia dioxanivorans: cyanuric acid amidohydrolase (EC 3.5.2.15), Psed_3188 (F4CUJ4). Source: High- Resolution X-Ray Structures of Two Functionally Distinct Members of the Cyclic Amide Hydrolase Family of Toblerone Fold Enzymes (PMID 28235873).
  - H2O + Cyanuric acid => 1-Carboxybiuret; recombinant; 28 °C; kcat/Km(Cyanuric acid) 3.2e+05 M^-1 s^-1, Km(Cyanuric acid) 0.000176 M
Rhizobium leguminosarum: cyanuric acid amidohydrolase (EC 3.5.2.15), Rleg_6452 (C6BAU4). Source: High- Resolution X-Ray Structures of Two Functionally Distinct Members of the Cyclic Amide Hydrolase Family of Toblerone Fold Enzymes (PMID 28235873).
  - Cyanuric acid + H2O => 1-Carboxybiuret
  values for wildtype N-terminal His6-tag and thrombin cleavage site, 28.0 °C: kcat/Km(Cyanuric acid) 2.7e+06 M^-1 s^-1
Rhizobium leguminosarum: cyanuric acid amidohydrolase (EC 3.5.2.15), pRL100353 (Q1M7F3). Source: Defining sequence space and reaction products within the cyanuric acid hydrolase (AtzD)/barbiturase protein family (PMID 22730121).
  - Cyanuric acid + H2O => 1-Carboxybiuret; recombinant; 22 °C; concentration(Cyanuric acid) 1e-05 to 0.00011 M, kcat/Km(Cyanuric acid) 3.8e+04 ± 2.5e+04 M^-1 s^-1, Km(Cyanuric acid) 0.00013 ± 6e-05 M, kcat 5 ± 1 s^-1